Preparation of Aryl Sulfonamidyl Pyrazines
Recent Syntheses of PI3K/Akt/mTOR Signaling Pathway Inhibitors. Mark E. Welker, et al. Bioorg Med Chem. ;21(14):4063-4091. PMC3711139, F54
